E3 ubiquitin ligase: PRC1 (protein regulator of cytokinesis 1)
Species: Homo sapiens
Database: UbiBrowser, known E3 ligase substrates
Description: E3 family: RING

Substrates (7):
- H2AC1 (H2A clustered histone 1): PMID 22199232
- H2AC12 (H2A clustered histone 12): PMID 22199232
- H2AC18 (H2A clustered histone 18): PMID 22199232
- H2AC4 (H2A clustered histone 4): PMID 22199232
- H2AX (H2A.X variant histone): PMID 22199232
- H2AZ1 (H2A.Z variant histone 1): PMID 22199232
- RNF2 (ring finger protein 2): PMID 22199232
